# GPR12
Organism: Homo sapiens
Identifier: P47775
Protein name: G protein-coupled receptor 12

Regulation collected from pathway and interaction resources:
- 5283560 acts on GPR12 [Guide2Pharma; PMID 12220620]

Intercellular roles and location: cell surface, intracellular, plasma membrane, receptor, transmembrane